# 3,00 NPR
Organism: Homo sapiens

Ligands in cell-cell communication lists:
1. OSTN (Osteocrin): listed by ICELLNET v2; Growth factor; PMID 19244276, 17951249